Peptidoglycan recycling in Yersinia pestis bv. Antiqua (strain Angola)

Class: Cell wall biogenesis

Member: N-acetylmuramic acid 6-phosphate etherase, gene murQ (YpAngola_A3619), UniProt A9R410, EC 4.2.1.126
  N-acetyl-D-muramate 6-phosphate + H2O = N-acetyl-D-glucosamine 6-phosphate + (R)-lactate [RHEA:26410]
  Function: Specifically catalyzes the cleavage of the D-lactyl ether substituent of MurNAc 6-phosphate, producing GlcNAc 6-phosphate and D-lactate. Together with AnmK, is also required for the utilization of anhydro-N-acetylmuramic acid (anhMurNAc) either imported from the medium or derived from its own cell wall murein, and thus plays a role in cell wall recycling.
  Evidence for the pathway: by sequence model
